Pathway figure: Schema of neutrophil differentiation in cancer
Paper: Identification of monocyte-like precursors of granulocytes in cancer as a mechanism for accumulation of PMN-MDSCs. Jérôme Mastio, et al. J Exp Med. 2019 Sep 2;216(9):2150-2169. PMC6719429, F10
Text mining of the figure suggests these Mus musculus genes: Mp, Rb1, Irf8, gp

Caption: Schema of neutrophil differentiation in cancer. In the steady state, neutrophil differentiation is the end point of the MPP–CMP–GMP–GP pathway. This pathway is negatively regulated by the IRF8 transcription factor. In steady state, the MLPG contribution to the neutrophil and monocyte pool is minimal. In cancer, down-regulation of IRF8 and Rb1 leads to expansion of both PMN-MDSC progenitors: GPs and their monocytic counterparts MLPGs. MLPGs, in some models, may contribute to 50% of the PMN-MDSC pool. CMLP, common myelolymphoid progenitor; HSC, hematopoietic stem cell; Mon, monocyte; MPP, multipotent progenitor.
